# PTPN14
Organism: Homo sapiens
Identifier: Q15678
Protein name: Tyrosine-protein phosphatase non-receptor type 14

Regulation collected from pathway and interaction resources:
1. ATM (Serine-protein kinase ATM) acts on PTPN14 [SPIKE; PMID 17525332]
2. AR (Androgen receptor) regulates transcription of PTPN14 [HTRIdb; PMID 20610535]
3. FOXP3 (Forkhead box protein P3) regulates transcription of PTPN14 [HTRIdb; PMID 20554955]
4. hsa-miR-21 targets the mRNA of PTPN14 [miRTarBase; PMID 25803229]
5. Binding partners, no direction known: YAP1 [HINT, IntAct, Lit-BM-17; PMID 22948661, 24255178, 24366813, 25283809, 27432908, 33961781]; YWHAG [HINT, HPRD; PMID 15324660, 33961781, 35271311, 36931259]

Intercellular roles and location: intracellular, intracellular intercellular related, transmembrane